SBML model, repository sybila/biodivine-boolean-models: Colitis-associated colon cancer

Publication: PMID 26446703

This model looks at the development of colitis-associated colon cancer in order investigate the mechanism behind inflammation-associated tumorigenesis. Dynamic simulations reveal that P53, MDM2, and AKT may constitute a core network responsible for the malignant transformation of colon epithelial cells in a pro-tumor inflammatory environment. This model can aid in furthering mechanistic studies on colitis-associated colon cancer in addition to identifying novel cancer therapies.

Compartments: extracellular; cytosol

Species
- APC: symbol S_34; in extracellular; fixed. adenomatous polyposis coli UniProt ID: P25054 Gene Name: APC Gene ID: 324 To represent premalignant IECs, APC should be set to "on" since premalignant IECs constantly express APC to supress β-catenin signaling.
- ASK1: symbol S_1; in cytosol; initial 0; levels 0-1. apoptosis signal-regulating kinase 1 (also known as mitogen-activated Gene Name: MAP3K5 UniProt ID: Q99683 Gene ID: 4217
- TH2: symbol S_2; in cytosol; initial 0; levels 0-1. type 2 T helper cells
- FADD : symbol S_3; in cytosol; initial 0; levels 0-1. Fas (TNFRSF6)-associated via death domain Gene Name: FADD UniProt ID: Q13158 Gene ID: 8772
- NFKB: symbol S_4; in cytosol; initial 0; levels 0-1. nuclear factor of kappa light polypeptide gene enhancer in B-cells 1 (p105) / nuclear factor of kappa light polypeptide gene enhancer in B-cells 2 (p49/p100) / v-rel reticuloendotheliosis viral oncogene homolog A, nuclear factor of kappa light polypeptide gene enhancer in B-cells 3, p65 (avian) UniProt ID: P19838/Q00653/Q04206 Gene ID: 4790/4791/5970 Gene Name: NFKB1/NFKB2/RELA
- MEKK1: symbol S_5; in cytosol; initial 0; levels 0-1. mitogen-activated protein kinase kinase kinase 1, E3 ubiquitin protein ligase Gene Name: MAP3K1 UniProt ID: Q13233 Gene ID: 4214
- FOS: symbol S_6; in cytosol; initial 0; levels 0-1. FBJ murine osteosarcoma viral oncogene homolog Gene Name: FOS UniProt ID: P01100 Gene ID: 2353
- CASP3: symbol S_7; in cytosol; initial 0; levels 0-1. caspase 3, apoptosis-related cysteine peptidase Gene Name: CASP3 UniProt ID: P42574 Gene ID: 836
- JNK: symbol S_8; in cytosol; initial 0; levels 0-1. mitogen-activated protein kinase 8 Gene Name: MAPK8 UniProt ID: P45983 Gene ID: 5599
- Apoptosis: symbol S_9; in cytosol; initial 0; levels 0-1. This node represents programmed cell death, also known as apoptosis.
- CASP8: symbol S_10; in cytosol; initial 0; levels 0-1. caspase 8, apoptosis-related cysteine peptidase Gene Name: CASP8 UniProt ID: Q14790 Gene ID: 841
- MDM2: symbol S_11; in cytosol; initial 0; levels 0-1. Mdm2, p53 E3 ubiquitin protein ligase homolog (mouse) Gene Name: MDM2 UniProt ID: Q00987 Gene ID: 4193
- IKK: symbol S_12; in cytosol; initial 0; levels 0-1. conserved helix–loop–helix ubiquitous kinase / inhibitor of kappa light polypeptide gene enhancer in B-cells, kinase beta (also known as IKK-alpha and IKK-beta) Gene Name: CHUK/IKBKB UniProt ID: O15111/ O14920 Gene ID: 1147/3551
- IAP: symbol S_13; in cytosol; initial 0; levels 0-1. X-linked inhibitor of apoptosis / baculoviral IAP repeat containing 3 / baculoviral IAP repeat containing 2 Gene ID: 331/330/329 Gene Name: XIAP/BIRC3/BIRC2 UniProt ID: P98170/Q13489/Q13490
- TGFB: symbol S_14; in cytosol; initial 0; levels 0-1. transforming growth factor, beta 1 / transforming growth factor, beta 2 Gene Name: TGFB1/TGFB2 UniProt ID: P01137 Gene ID: 7040/7042
- TBID: symbol S_15; in cytosol; initial 0; levels 0-1. Truncated BH3 interacting domain death agonist Gene Name: BID UniProt ID: P55957 Gene ID: 637
- STAT3: symbol S_16; in cytosol; initial 0; levels 0-1. signal transducer and activator of transcription 3 (acute-phase response factor) Gene Name: STAT3 UniProt ID: P40763 Gene ID: 6774
- DC: symbol S_17; in cytosol; initial 0; levels 0-1. dendritic cells
- CCL2: symbol S_18; in cytosol; initial 0; levels 0-1. chemokine (C-C motif) ligand 2 Gene Name: CCL2 UniProt: P13500 Gene ID: 6347
- SOD: symbol S_19; in cytosol; initial 0; levels 0-1. superoxide dismutase 1, soluble / superoxide dismutase 2, mitochondrial (also known as Cu/ZN-SOD and Mn-SOD) Gene Name: SOD1/SOD2 UniProt ID: P00441/ P04179 Gene ID: 6647/6648
- CTL: symbol S_20; in cytosol; initial 0; levels 0-1. CD8+ cytotoxtic lymphocyte
- PGE2: symbol S_21; in cytosol; initial 0; levels 0-1. prostaglandin E2
- SMAD: symbol S_22; in cytosol; initial 0; levels 0-1. SMAD family member 2/3/4 Gene Name: SMAD2/SMAD3/SMAD4 UniProt ID: Q15796/P84022/Q13485 Gene ID: 4087
- MEK: symbol S_23; in cytosol; initial 0; levels 0-1. mitogen-activated protein kinase kinase 1 / mitogen-activated protein kinase kinase 2 (also known as MEK1 and MEK2) Gene Name: MAP2K1/MAP2K2 UniProt ID: Q02750/P36507 Gene ID: 5604/5605
- BCL2: symbol S_24; in cytosol; initial 0; levels 0-1. B-cell CLL/lymphoma 2 Gene Name: BCL2 UniProt ID: P10415 Gene ID: 596
- EP2: symbol S_25; in cytosol; initial 0; levels 0-1. prostaglandin E receptor 2 (subtype EP2), 53kDa Gene Name: PTGER2 UniProt ID: P43116 Gene ID: 5732
- IL6: symbol S_26; in cytosol; initial 0; levels 0-1. interleukin 6 (interferon, beta 2) Gene Name: IL6 UniProt ID: P05231 Gene ID: 3569
- FAS: symbol S_27; in cytosol; initial 0; levels 0-1. Fas (TNF receptor superfamily, member 6) Gene Name: FAS UniProt ID: P25445
- S1P: symbol S_28; in cytosol; initial 0; levels 0-1. Sphingosine-1-phosphate
- SMAC: symbol S_29; in cytosol; initial 0; levels 0-1. diablo, IAP-binding mitochondrial protein Gene Name: DIABLO UniProt ID: Q9NR28 Gene ID: 56616
- COX2: symbol S_30; in cytosol; initial 0; levels 0-1. prostaglandin-endoperoxide synthase 2 (prostaglandin G/H synthase and cyclooxygenase) Gene Name: PTGS2 UniProt ID: P35354 Gene ID: 5743
- P21: symbol S_31; in cytosol; initial 0; levels 0-1. cyclin-dependent kinase inhibitor 1A (p21, Cip1) Gene Name: CDKN1A UniProt ID: P38936 Gene ID: 1026
- TREG: symbol S_32; in cytosol; initial 0; levels 0-1. regulatory T cells
- IL4: symbol S_33; in cytosol; initial 0; levels 0-1. interleukin 4 Gene Name: IL4 UniProt ID: P24394 Gene ID: 3565
- TNFA: symbol S_35; in cytosol; initial 0; levels 0-1. tumor necrosis factor Gene Name: TNF UniProt ID: P01375 Gene ID: 7124
- SPHK1: symbol S_36; in cytosol; initial 0; levels 0-1. sphingosine kinase 1 Gene Name: SPHK1 UiProt ID: Q9NYA1
- TH1: symbol S_37; in cytosol; initial 0; levels 0-1. type 1 T helper cells
- JAK: symbol S_38; in cytosol; initial 0; levels 0-1. Janus kinase 2 Gene Name: JAK2 UniProt ID: O60674 Gene ID: 3717
- Proliferation: symbol S_39; in cytosol; initial 0; levels 0-1. This node represents rapid cellular division.
- BCATENIN: symbol S_40; in cytosol; initial 0; levels 0-1. beta-catenin Gene Name: CTNNB1 UniProt ID: P35222 Gene ID: 1499
- RAF: symbol S_41; in cytosol; initial 0; levels 0-1. v-raf-1 murine leukemia viral oncogene homolog 1 Gene Name: RAF1 UniProt ID: P04049 Gene ID: 5894
- MOMP: symbol S_42; in cytosol; initial 0; levels 0-1. mitochondrial outer membrane permeabilization
- ATM: symbol S_43; in cytosol; initial 0; levels 0-1. ataxia telangiectasia mutated Gene Name: ATM UniProt ID: Q13315 Gene ID: 472
- JUN: symbol S_44; in cytosol; initial 0; levels 0-1. jun proto-oncogene Gene Name: JUN UniProt ID: P05412 Gene ID: 3725
- PP2A: symbol S_45; in cytosol; initial 0; levels 0-1. protein phosphatase 2, catalytic subunit, alpha isoform / protein phosphatase 2, catalytic subunit, beta isozyme Gene Name: PPP2CA/PPP2CB UniProt ID: P67775/ P62714 Gene ID: 5515/5516
- ERK: symbol S_46; in cytosol; initial 0; levels 0-1. mitogen-activated protein kinase 1/ mitogen-activated protein kinase 3 (also known as ERK1 and ERK2) Gene Name: MAPK1/MAPK3 UniProt ID: P28482/P27361 ID: 5594/5595
- SOCS: symbol S_47; in cytosol; initial 0; levels 0-1. suppressor of cytokine signaling 1 Gene Name: SOCS1 UniProt ID: O15524 Gene ID: 8651
- TNFR: symbol S_48; in cytosol; initial 0; levels 0-1. tumor necrosis factor receptor superfamily, member 1A Gene Name: TNFRSF1A UniProt ID: P19438 Gene ID: 7132
- CYCLIND1: symbol S_49; in cytosol; initial 0; levels 0-1. cyclin D1 Gene Name: CCND1 UniProt ID: P24385 Gene ID: 595
- BAX: symbol S_50; in cytosol; initial 0; levels 0-1. BCL2-associated X protein Gene Name: BAX UniProt ID: Q07812 Gene ID: 581
- IL12: symbol S_51; in cytosol; initial 0; levels 0-1. interleukin 12A Gene Name: IL12A UniProt ID: P29460 Gene ID: 3592
- CFLIP: symbol S_52; in cytosol; initial 0; levels 0-1. CASP8 and FADD-like apoptosis regulator Gene Name: CFLAR UniProt ID: O15519 Gene ID: 8837
- IFNG: symbol S_53; in cytosol; initial 0; levels 0-1. interferon, gamma Gene Name: IFNG UniProt ID: P01579 Gene ID: 3458
- SMASE: symbol S_54; in cytosol; initial 0; levels 0-1. sphingomyelin phosphodiesterase 1, acid lysosomal / sphingomyelin phosphodiesterase 2, neutral membrane (neutral sphingomyelinase) / sphingomyelin phosphodiesterase 4, neutral membrane (neutral sphingomyelinase-3) Gene Name: SMPD1/SMPD2/SMPD4 UniProt ID: P17405/ O60906/Q9NXE4 Gene ID: 6609/6610/55627
- GSK3B: symbol S_55; in cytosol; initial 0; levels 0-1. glycogen synthase kinase 3 beta Gene Name: GSK3B UniProt ID: P49841
- MAC: symbol S_56; in cytosol; initial 0; levels 0-1. macrophages
- CASP9: symbol S_57; in cytosol; initial 0; levels 0-1. caspase 9, apoptosis-related cysteine peptidase Gene Name: CASP9 UniProt ID: P55211 Gene ID: 842
- AKT: symbol S_58; in cytosol; initial 0; levels 0-1. v-akt murine thymoma viral oncogene homolog 1 / v-akt murine thymoma viral oncogene homolog 2 Gene ID: 207/208 Gene Name: AKT1/AKT2 UniProt ID: P31749
- RAS: symbol S_59; in cytosol; initial 0; levels 0-1. v-Ki-ras2 Kirsten rat sarcoma viral oncogene homolog / v-Ha-ras Harvey rat sarcoma viral oncogene homolog Gene Name: KRAS/HRAS UniProt ID: P01116/P01112 Gene ID: 3845/3265
- GP130: symbol S_60; in cytosol; initial 0; levels 0-1. interleukin 6 signal transducer (gp130, oncostatin M receptor) Gene Name: IL6ST UniProt ID: P40189 Gene ID: 3572
- SMAD7: symbol S_61; in cytosol; initial 0; levels 0-1. SMAD family member 7 Gene Name: SMAD7 UniProt ID: O15105 Gene ID: 4092
- IL10: symbol S_62; in cytosol; initial 0; levels 0-1. interleukin 10 Gene Name: IL10 UniProt ID: P22301 Gene ID: 3586
- ROS: symbol S_63; in cytosol; initial 0; levels 0-1. reactive oxygen species
- PTEN: symbol S_64; in cytosol; initial 0; levels 0-1. phosphatase and tensin homolog Gene Name: PTEN UniProt ID: P60484 Gene ID: 5728
- CYTC: symbol S_65; in cytosol; initial 0; levels 0-1. cytochrome c, somatic Gene Name: CYCS UniProt ID: P99999 Gene ID: 54205
- PI3K: symbol S_66; in cytosol; initial 0; levels 0-1. phosphoinositide-3-kinase, catalytic, alpha polypeptide / phosphoinositide-3-kinase, catalytic, beta polypeptide Gene Name: PIK3CA/PIK3CB UniProt ID: P42336/ P42338 Gene ID: 5290/5291
- IKB: symbol S_67; in cytosol; initial 0; levels 0-1. nuclear factor of kappa light polypeptide gene enhancer in B-cells inhibitor, alpha/beta Gene ID: 4792/4793 Gene Name: NFKBIA/NFKBIB UniProt ID: P25963/Q15653
- TGFR: symbol S_68; in cytosol; initial 0; levels 0-1. transforming growth factor, beta receptor II (70/80kDa) Gene Name: TGFBR2 UniProt ID: P37173 Gene ID: 7048
- P53: symbol S_69; in cytosol; initial 0; levels 0-1. tumor protein p53 Gene Name: TP53 UniProt ID: P04637 Gene ID: 7157
- CERAMIDE: symbol S_70; in cytosol; initial 0; levels 0-1. ceramide

Logical rules
- ASK1: level 1 if S_63 = 1 and not (S_31 = 1); otherwise 0
   inputs: P21 (inhibits), ROS (activates)
   ROS activates ASK1. P21 inhibits ASK1.
- TH2: level 1 if S_33 = 1 and not (S_53 = 1 or S_14 = 1); otherwise 0
   inputs: TGFB (inhibits), IL4 (activates), IFNG (inhibits)
   TH2 cells are inhibited by IFNG. IL4 activates TH2 cells. TGFB inhibits TH2 cells.
- FADD : level 1 if S_27 = 1 or S_48 = 1; otherwise 0
   inputs: FAS (activates), TNFR (activates)
   FAS activates FADD. TNFR activates FADD.
- NFKB: level 1 if not (S_67 = 1); otherwise 0
   inputs: IKB (inhibits)
   IKB inhibits NFKB.
- MEKK1: level 1 if S_48 = 1 or S_68 = 1 or S_70 = 1; otherwise 0
   inputs: TNFR (activates), CERAMIDE (activates), TGFR (activates)
   CERAMIDE activates MEKK1. TGFR activates MEKK1. TNFR activates MEKK1.
- FOS: level 1 if S_46 = 1; otherwise 0
   inputs: ERK (activates)
   ERK activates FOS.
- CASP3: level 1 if S_10 = 1 and not (S_13 = 1) or S_57 = 1 and not (S_13 = 1); otherwise 0
   inputs: IAP (inhibits), CASP8 (activates), CASP9 (activates)
   CASP9 activates CASP3. CASP8 activates CASP3. IAP inhibits CASP3.
- JNK: level 1 if S_5 = 1 or S_1 = 1; otherwise 0
   inputs: ASK1 (activates), MEKK1 (activates)
   ASK1 activates JNK. MEKK1 activates JNK.
- Apoptosis: level 1 if S_7 = 1; otherwise 0
   inputs: CASP3 (activates)
   CASP3 activates apoptosis.
- CASP8: level 1 if S_3 = 1 and not (S_52 = 1 or S_31 = 1); otherwise 0
   inputs: FADD  (activates), CFLIP (inhibits), P21 (inhibits)
   FADD activates CASP8. P21 inhibits CASP8. CLIP inhibits CASP8.
- MDM2: level 1 if S_69 = 1 and S_58 = 1 and not (S_43 = 1 or S_55 = 1); otherwise 0
   inputs: AKT (activates), ATM (inhibits), P53 (activates), GSK3B (inhibits)
   ATM inhibits MDM2. P53 in conjunction with AKT activates MDM2. GSK3B inhibits MDM2.
- IKK: level 1 if S_58 = 1 or S_48 = 1 and S_28 = 1; otherwise 0
   inputs: AKT (activates), S1P (activates), TNFR (activates)
   TNFR in conjunction with SIP activates IKK. AKT activates IKK.
- IAP: level 1 if S_4 = 1 and not (S_29 = 1) or S_16 = 1 and not (S_29 = 1); otherwise 0
   inputs: SMAC (inhibits), NFKB (activates), STAT3 (activates)
   NFKB activates IAP. SMAC inhibits IAP. STAT3 activates IAP.
- TGFB: level 1 if S_32 = 1; otherwise 0
   inputs: TREG (activates)
   TGFB is secreted by TREG.
- TBID: level 1 if S_10 = 1 and not (S_24 = 1); otherwise 0
   inputs: BCL2 (inhibits), CASP8 (activates)
   CASP8 activates TBID. BCL2 inhibits TBID.
- STAT3: level 1 if S_38 = 1; otherwise 0
   inputs: JAK (activates)
   JAK actiavates STAT3.
- DC: level 1 if S_18 = 1 and not (S_62 = 1) or S_35 = 1 and not (S_62 = 1); otherwise 0
   inputs: TNFA (activates), CCL2 (activates), IL10 (inhibits)
   IL10 inhibits DC. TNFA activates DC. CCL2 activates DC.
- CCL2: level 1 if S_4 = 1; otherwise 0
   inputs: NFKB (activates)
   NFKB activates CCL2.
- SOD: level 1 if S_4 = 1 or S_16 = 1; otherwise 0
   inputs: NFKB (activates), STAT3 (activates)
   NFKB activates SOD. STAT3 activates SOD.
- CTL: level 1 if S_53 = 1 and not (S_14 = 1); otherwise 0
   inputs: TGFB (inhibits), IFNG (activates)
   IFNG acivates CTL. TGFB inhibits CTL.
- PGE2: level 1 if S_30 = 1; otherwise 0
   inputs: COX2 (activates)
   COC2 activates PGE2.
- SMAD: level 1 if S_68 = 1 and not (S_44 = 1); otherwise 0
   inputs: JUN (inhibits), TGFR (activates)
   TGFR activates SMAD. JUN inhibits SMAD.
- MEK: level 1 if S_41 = 1 or S_63 = 1; otherwise 0
   inputs: RAF (activates), ROS (activates)
   ROS activates MEK. RAS activates MEK.
- BCL2: level 1 if S_16 = 1 and not (S_45 = 1 or S_69 = 1) or S_4 = 1 and not (S_45 = 1 or S_69 = 1); otherwise 0
   inputs: P53 (inhibits), NFKB (activates), STAT3 (activates), PP2A (inhibits)
   PP2A inhibits BCL2. NFKB activates BCL2. BCL2 inhibits P53. STAT3 activates BCL2.
- EP2: level 1 if S_21 = 1; otherwise 0
   inputs: PGE2 (activates)
   PGE2 activates EP2.
- IL6: level 1 if S_56 = 1 or S_17 = 1 or S_4 = 1; otherwise 0
   inputs: NFKB (activates), MAC (activates), DC (activates)
   IL6 is activated by NFKB. IL6 is activated by MAC. IL6 is activated by DC.
- FAS: level 1 if S_20 = 1; otherwise 0
   inputs: CTL (activates)
   CTL activates FAS.
- S1P: level 1 if S_36 = 1; otherwise 0
   inputs: SPHK1 (activates)
   SPHK1 activates S1P.
- SMAC: level 1 if S_42 = 1; otherwise 0
   inputs: MOMP (activates)
   MOMP activates SMAC.
- COX2: level 1 if S_48 = 1 and S_28 = 1; otherwise 0
   inputs: S1P (activates), TNFR (activates)
   TNFR in conjunction with S1P activates COX2.
- P21: level 1 if S_22 = 1 and not (S_55 = 1 or S_7 = 1) or S_69 = 1 and not (S_55 = 1 or S_7 = 1); otherwise 0
   inputs: P53 (activates), GSK3B (inhibits), SMAD (activates), CASP3 (inhibits)
   CASP3 inhibits P21. SMAD activates p21. GSK3B inhibits P21. P53 activates P21.
- TREG: level 1 if S_17 = 1 and not (S_26 = 1) or S_62 = 1 and not (S_26 = 1); otherwise 0
   inputs: DC (activates), IL10 (activates), IL6 (inhibits)
   DC activates TREG. IL6 inhibits TREG. IL10 activates TREG.
- IL4: level 1 if S_17 = 1 or S_2 = 1; otherwise 0
   inputs: TH2 (activates), DC (activates)
   DC activates IL4. TH2 activates IL4.
- TNFA: level 1 if S_56 = 1; otherwise 0
   inputs: MAC (activates)
   TNFA activates macrophages.
- SPHK1: level 1 if S_46 = 1 or S_48 = 1; otherwise 0
   inputs: TNFR (activates), ERK (activates)
   TNFR and ERK activate SPHK1.
- TH1: level 1 if S_53 = 1 and not (S_14 = 1 or S_33 = 1 or S_62 = 1) or S_51 = 1 and not (S_14 = 1 or S_33 = 1 or S_62 = 1); otherwise 0
   inputs: TGFB (inhibits), IL4 (inhibits), IFNG (activates), IL12 (activates), IL10 (inhibits)
   IL12 activates TH1. TGFB inhibits TH1. TH1 is inhibited by IL10 and IL4. IFNG activates TH1.
- JAK: level 1 if S_60 = 1 and not (S_47 = 1); otherwise 0
   inputs: GP130 (activates), SOCS (inhibits)
   GP130 activates JAK. SOCS inhibits JAK.
- Proliferation: level 1 if S_49 = 1 and S_6 = 1 and not (S_31 = 1 or S_7 = 1); otherwise 0
   inputs: CYCLIND1 (activates), CASP3 (inhibits), FOS (activates), P21 (inhibits)
   CYCLIND1 activates Proliferation. CASP3 inhibits Proliferation. FOS activates Proliferation. P21 inhibits Proliferation.
- BCATENIN: level 1 if not (S_34 = 1 and S_55 = 1); otherwise 0
   inputs: APC (inhibits), GSK3B (activates)
   APC with GSK3B inhibits BCATENIN.
- RAF: level 1 if S_70 = 1 or S_59 = 1; otherwise 0
   inputs: RAS (activates), CERAMIDE (activates)
   CERAMIDE activates RAF. RAS activates RAF.
- MOMP: level 1 if S_15 = 1 and not (S_24 = 1) or S_50 = 1 and not (S_24 = 1) or S_70 = 1 and not (S_24 = 1); otherwise 0
   inputs: BCL2 (inhibits), TBID (activates), CERAMIDE (activates), BAX (activates)
   BAX activates MOMP. CERAMIDE activates MOMP. TBID activates MOMP. BCL2 inhibits MOMP.
- ATM: level 1 if S_63 = 1; otherwise 0
   inputs: ROS (activates)
   ROS activates ATM.
- JUN: level 1 if S_40 = 1 and S_8 = 1 and not (S_55 = 1) or S_46 = 1 and S_8 = 1 and not (S_55 = 1); otherwise 0
   inputs: BCATENIN (activates), ERK (activates), JNK (activates), GSK3B (inhibits)
   ERK in conjunction with JNK activates JUN. GSK3B inhibits JUN. BCATENIN in conjunction with JNK activates JUN.
- PP2A: level 1 if S_70 = 1 and not (S_58 = 1); otherwise 0
   inputs: AKT (inhibits), CERAMIDE (activates)
   CERAMIDE activates PP2A. AKt inhibits PP2A.
- ERK: level 1 if S_23 = 1; otherwise 0
   inputs: MEK (activates)
   MEK activates ERK.
- SOCS: level 1 if S_16 = 1; otherwise 0
   inputs: STAT3 (activates)
   STAT3 activates SOCS.
- TNFR: level 1 if S_35 = 1; otherwise 0
   inputs: TNFA (activates)
   TNFA activates TNFR.
- CYCLIND1: level 1 if S_40 = 1 and not (S_55 = 1) or S_16 = 1 and not (S_55 = 1) or S_44 = 1 and not (S_55 = 1); otherwise 0
   inputs: JUN (activates), BCATENIN (activates), GSK3B (inhibits), STAT3 (activates)
   STAT3 activates CYCLIND1. GSK3B inhibits CYCLIND1. BCATENIN activates CYCLIND1. JUN activates CYCLIND1.
- BAX: level 1 if S_15 = 1 and S_45 = 1 and not (S_58 = 1) or S_69 = 1 and S_45 = 1 and not (S_58 = 1); otherwise 0
   inputs: AKT (inhibits), TBID (activates), P53 (activates), PP2A (activates)
   P53 activates BAX. PP2A activates BAX. AKT inhibits BAX. TBID activates BAX.
- IL12: level 1 if S_17 = 1 or S_56 = 1; otherwise 0
   inputs: MAC (activates), DC (activates)
   DC activatess IL12. MAC activates IL12.
- CFLIP: level 1 if S_4 = 1; otherwise 0
   inputs: NFKB (activates)
   NFKB activates CFLIP.
- IFNG: level 1 if S_20 = 1 or S_37 = 1; otherwise 0
   inputs: CTL (activates), TH1 (activates)
   TH1 activates IFNG. CTL activates IFNG.
- SMASE: level 1 if S_3 = 1 or S_69 = 1; otherwise 0
   inputs: P53 (activates), FADD  (activates)
   P53 activates SMASE. FADD activates SMASE.
- GSK3B: level 1 if not (S_58 = 1 or S_25 = 1); otherwise 0
   inputs: AKT (inhibits), EP2 (inhibits)
   EP2 inhibits GSK3B. AKT inhibits GSK3B.
- MAC: level 1 if S_18 = 1 and not (S_62 = 1) or S_53 = 1 and not (S_62 = 1); otherwise 0
   inputs: IFNG (activates), CCL2 (activates), IL10 (inhibits)
   IFNG activates MAC. IL10 inhibits MAC. CCL2 activates MAC.
- CASP9: level 1 if S_65 = 1 and not (S_13 = 1 or S_31 = 1); otherwise 0
   inputs: CYTC (activates), IAP (inhibits), P21 (inhibits)
   CYTC activates CASP9. P21 inhibits CASP9. IAP inhibits CASP9.
- AKT: level 1 if S_66 = 1 and not (S_7 = 1 or S_45 = 1); otherwise 0
   inputs: PI3K (activates), CASP3 (inhibits), PP2A (inhibits)
   PI3K activates AKT. PP2A inactivates AKT. CASP3 inhibits AKT.
- RAS: level 1 if S_25 = 1 or S_60 = 1; otherwise 0
   inputs: GP130 (activates), EP2 (activates)
   EP2 activates RAS. GP130 activates RAS.
- GP130: level 1 if S_26 = 1; otherwise 0
   inputs: IL6 (activates)
   IL6 activates GP130.
- SMAD7: level 1 if S_4 = 1 or S_22 = 1; otherwise 0
   inputs: NFKB (activates), SMAD (activates)
   SMAD activates SMAD7. NFKB activates SMAD7.
- IL10: level 1 if S_32 = 1 or S_2 = 1; otherwise 0
   inputs: TH2 (activates), TREG (activates)
   TREG activates IL10. TH2 aactivates IL10.
- ROS: level 1 if S_48 = 1 and not (S_19 = 1); otherwise 0
   inputs: TNFR (activates), SOD (inhibits)
   TNFR activates ROS. SOD inhibits ROS production.
- PTEN: level 1 if S_69 = 1 and not (S_4 = 1 or S_44 = 1); otherwise 0
   inputs: JUN (inhibits), P53 (activates), NFKB (inhibits)
   PTEN is positively regulated by P53 and negatively regulated by JUN and NFKB.
- CYTC: level 1 if S_42 = 1; otherwise 0
   inputs: MOMP (activates)
   MOMP activates CYTC.
- PI3K: level 1 if S_25 = 1 and not (S_64 = 1) or S_59 = 1 and not (S_64 = 1); otherwise 0
   inputs: PTEN (inhibits), RAS (activates), EP2 (activates)
   EP2 activates PI3K. PTEN inhibits PI3K. RAS activates PI3K.
- IKB: level 1 if not (S_12 = 1); otherwise 0
   inputs: IKK (inhibits)
   IKK inhibits IKB.
- TGFR: level 1 if S_14 = 1 and not (S_61 = 1); otherwise 0
   inputs: TGFB (activates), SMAD7 (inhibits)
   TGFB activates TGFR. SMAD7 inhibits TGFR.
- P53: level 1 if S_43 = 1 and not (S_11 = 1) or S_8 = 1 and not (S_11 = 1) or S_64 = 1 and not (S_11 = 1); otherwise 0
   inputs: PTEN (activates), ATM (activates), MDM2 (inhibits), JNK (activates)
   PTEN activates P53. ATM activates P53. JNK activates P53. MDM2 inhibits P53.
- CERAMIDE: level 1 if S_54 = 1 and not (S_36 = 1); otherwise 0
   inputs: SMASE (activates), SPHK1 (inhibits)
   SMASE activates CERAMIDE. SPHK1 inhibits CERAMIDE.